Reaction: PMF [side 1] + Arsenobetaine [side 1] = PMF [side 2] + Arsenobetaine [side 2]
Mass and charge balanced. Transport between compartments.
Compounds:
- PMF (MNXM01; mnx:PMF), H, charge 1, SMILES [H+]
- Arsenobetaine (MNXM42654; chebi:82392), C5H11AsO2, charge 0, SMILES C[As+](C)(C)CC(=O)[O-]

The same reaction in each source database:
- ModelSEED: H+ [outside] + ARSENOBETAINE [outside] = H+ [inside] + ARSENOBETAINE [inside]
- VMH: h [extracellular] + Arsenobetaine [extracellular] => h [cytosol] + Arsenobetaine [cytosol]
- VMH: h [periplasm] + Arsenobetaine [periplasm] => h [cytosol] + Arsenobetaine [cytosol]

Names: arsenobetaine transport in via proton symport; ARSENBt2

Source identifiers: ModelSEED rxn05505, VMH ARSENBt2, VMH ARSENBt2pp
MetaNetX MNXR134964
